One subsystem of OptFlux repository model iMH805_775, a genome-scale metabolic model of Saccharomyces cerevisiae: 19 reactions.

1. 4-Hydroxy-L-threonine synthase, EC 4.2.3.1
   H2O + O-Phospho-4-hydroxy-L-threonine ⇌ 4-Hydroxy-L-threonine + Phosphate  (cytoplasm)
   Evidence: PMID 8082795

2. 2-aminoadipate transaminase
   2-Oxoadipate + L-Glutamate ⇌ L-2-Aminoadipate + 2-Oxoglutarate  (cytoplasm)
   Evidence: PMID 10714900

3. L-aminoadipate-semialdehyde dehydrogenase (NADPH), EC 1.2.1.31
   L-2-Aminoadipate + ATP + H+ + NADPH ⇌ L-2-Aminoadipate 6-semialdehyde + AMP + NADP+ + Diphosphate  (cytoplasm)
   Evidence: PMID 3928261

4. L-aminoadipate-semialdehyde dehydrogenase (NADH), EC 1.2.1.31
   L-2-Aminoadipate + ATP + H+ + NADH ⇌ L-2-Aminoadipate 6-semialdehyde + AMP + NAD+ + Diphosphate  (cytoplasm)
   Evidence: PMID 3928261

5. saccharopine dehydrogenase (NADP, L-glutamate forming), EC 1.5.1.10
   L-2-Aminoadipate 6-semialdehyde + L-Glutamate + H+ + NADPH ⇌ H2O + NADP+ + L-Saccharopine  (cytoplasm)
   Evidence: PMID 3123231

6. saccharopine dehydrogenase (NAD, L-lysine forming), EC 1.5.1.7
   H2O + NAD+ + L-Saccharopine ⇌ 2-Oxoglutarate + H+ + L-Lysine + NADH  (cytoplasm)
   Evidence: PMID 3928261

7. L-allo-threonine dehydrogenase
   L-Allo-threonine + NADP+ ⇌ L-2-Amino-3-oxobutanoate + H+ + NADPH  (cytoplasm)
   Evidence: PMID 12535615

8. L-2-amino-3-oxobutanoate decarboxylation (spontaneous)
   L-2-Amino-3-oxobutanoate + H+ ⇌ Aminoacetone + CO2  (cytoplasm)

9. glycine C-acetyltransferase
   L-2-Amino-3-oxobutanoate + CoA ⇌ Acetyl-CoA + Glycine  (cytoplasm)
   Evidence: PMID 3086094

10. L-allo-Threonine Aldolase, EC 4.1.2.5
   L-Allo-threonine ⇌ Acetaldehyde + Glycine  (cytoplasm)
   Evidence: PMID 9151955

11. Threonine aldolase, EC 4.1.2.5
   L-Threonine ⇌ Acetaldehyde + Glycine  (cytoplasm)
   Evidence: PMID 9151955

12. 2-methylcitrate dehydratase, mitochondrial, EC 4.2.1.36
   2-Hydroxybutane-1,2,4-tricarboxylate ⇌ But-1-ene-1,2,4-tricarboxylate + H2O  (mitochondrion)
   Evidence: PMID 5908136

13. homoacontinate hydratase, mitochondrial, EC 4.2.1.36
   But-1-ene-1,2,4-tricarboxylate + H2O ⇌ Homoisocitrate  (mitochondrion)
   Evidence: PMID 2507177

14. homoisocitrate dehydrogenase, EC 1.1.1.87
   Homoisocitrate + NAD+ ⇌ H+ + NADH + Oxaloglutarate  (mitochondrion)
   Evidence: PMID 10714900

15. non-enzymatic reaction
   H+ + Oxaloglutarate ⇌ 2-Oxoadipate + CO2  (mitochondrion)

16. L-threonine deaminase, mitochondrial, EC 4.3.1.19
   L-Threonine ⇌ 2-Oxobutanoate + Ammonium  (mitochondrion)
   Evidence: PMID 3289762

17. 2-Oxobutanoate dehydrogenase
   2-Oxobutanoate + CoA + NAD+ ⇌ CO2 + NADH + Propanoyl-CoA  (mitochondrion)
   Evidence: PMID 8136709

18. threonine synthase, EC 4.2.3.1
   H2O + O-Phospho-L-homoserine ⇌ Phosphate + L-Threonine  (cytoplasm)
   Evidence: PMID 8082795

19. L-threonine deaminase, EC 4.3.1.17
   L-Threonine ⇌ 2-Oxobutanoate + Ammonium  (cytoplasm)
   Evidence: PMID 1628804

Subsystem: Threonine and Lysine Metabolism